Ltn1: innate immunity interactions
Curated in InnateDB. Organism: Mus musculus.

- Eed interacts with Ltn1 (physical association). coimmunoprecipitation, stem cell, embryo, PMID 24457600; affinity chromatography technology, PMID 24457600